Glycylglycine
organism not stated, Comparative Toxicogenomics Database, MeSH D006033

Effects on cell and tissue processes:
- Glycylglycine promotes the reaction [Glutathione results in increased membrane lipid catabolic process] (PMID 8094645)
